N-desisopropylpropranolol
Homo sapiens, Comparative Toxicogenomics Database, MeSH C012878

Interactions in context:
- CYP2D6 protein results in increased chemical synthesis of N-desisopropylpropranolol (PMID 21184751)
